TXN: innate immunity interactions
Curated in InnateDB. Organism: Homo sapiens.

HNRNPD interacts with TXN (physical association; TXN rna). coimmunoprecipitation, epithelial cell, cervical cancer cell line, PMID 15257295
IL7R interacts with TXN (physical association). anti bait coimmunoprecipitation, CD4-positive helper T cell, PMID 20167604
MAP3K5 interacts with TXN (physical association). anti tag coimmunoprecipitation, epithelial cell, embryonic kidney cell line, PMID 19880523; affinity chromatography technology, PMID 9564042; affinity chromatography technology, PMID 11689443; affinity chromatography technology, PMID 12089063; anti bait coimmunoprecipitation, PMID 19805025; affinity chromatography technology, PMID 17724081; affinity chromatography technology, PMID 20385180; affinity chromatography technology, PMID 17331951; affinity chromatography technology, PMID 10843682; anti bait coimmunoprecipitation, epithelial cell, cervical cancer cell line, PMID 12077134
MYD88 interacts with TXN (physical association). pull down, epithelial cell, embryonic kidney cell line, PMID 21988832; coimmunoprecipitation, epithelial cell, embryonic kidney cell line, PMID 21988832; affinity chromatography technology, PMID 21988832
TXN interacts with TXNIP (physical association). coimmunoprecipitation, monocyte, peripheral blood, PMID 20023662; affinity chromatography technology, PMID 21705327